Reaction: uridine(516) in 16S rRNA = pseudouridine(516) in 16S rRNA
Not balanced or not checked.

The same reaction in each source database:
- Rhea: uridine(516) in 16S rRNA = pseudouridine(516) in 16S rRNA

Names: 16S rRNA pseudouridine(516) synthase
EC numbers: 5.4.99.19 (16S rRNA pseudouridine(516) synthase)
Source identifiers: Rhea 38867
MetaNetX MNXR167543
